Reaction: Uranium dioxide [side 1] + methylmenaquinone 7 [side 2] = Uranyl [side 1] + methymenaquinol 7 [side 2]
Not balanced or not checked. Transport between compartments.

The same reaction in each source database:
- ModelSEED: methymenaquinol 7 [outside] + Uranyl [inside] = 2 H+ [inside] + methylmenaquinone 7 [outside] + Uranium dioxide [inside]

Names: Uranyl Reductase; URNR4

Source identifiers: ModelSEED rxn13755
MetaNetX MNXR137701
